MIR767 (Homo sapiens): relations recorded in Comparative Toxicogenomics Database

MIR767 is affected by Silver [PMID 24974767]; paraquat [PMID 25314302].